carboxyatractyloside
Homo sapiens, Comparative Toxicogenomics Database, MeSH C003853

Carboxyatractyloside results in decreased activity of protein:
- SLC25A5 (PMID 26746582)

Interactions in context:
- carboxyatractyloside inhibits the reaction [ABCB11 protein results in increased transport of Taurodeoxycholic Acid] (PMID 35101544)
- carboxyatractyloside inhibits the reaction [N-caproylsphingosine results in increased expression of ICAM1 mRNA] (PMID 12952965)

Effects on cell and tissue processes:
- [carboxyatractyloside co-treated with Galactose] results in decreased cellular metabolic process, in Kidney Tubules, Proximal, Epithelial Cells, Cell Line, Transformed (PMID 37154957)
- [carboxyatractyloside co-treated with Galactose] results in decreased cellular respiration, in Kidney Tubules, Proximal, Epithelial Cells, Cell Line, Transformed (PMID 37154957)
